CD40LG
Organism: Homo sapiens

Complexes listed under this subunit:
CD40LG x3 [CFinder, Compleat, PDB; PDB:7sgm, PDB:1i9r, PDB:3lkj, PDB:6w9g]